Relations of Homo sapiens DOK4 in Comparative Toxicogenomics Database, through Pathway Commons
Gene-to-gene relations here were derived automatically, often by joining two papers through a shared chemical. They need not mean that one gene acts on the other.

DOK4 has its expression controlled by PPARG [PMID 16197558].
DOK4 is affected by 2,3,7,8-tetrachlorodibenzodioxine [PMID 20106945, 21632981]; 5-aza-2'-deoxycytidine [PMID 17908484]; Lactic Acid [PMID 30851411]; N(alpha)-methyl-L-tryptophan [PMID 31054353]; Resveratrol [PMID 19371625]; Vincristine [PMID 23649840]; aflatoxin B1 [PMID 30157460]; all-trans-retinoic acid [PMID 23724009]; atrazine [PMID 22378314]; benzo[a]pyrene [PMID 27901495]; bis(2-ethylhexyl) phthalate [PMID 31163220]; caffeine [PMID 35688186]; calcitriol [PMID 21592394]; ciglitazone [PMID 16197558]; cisplatin [PMID 27392435]; cyclosporin A [PMID 20106945]; cytarabine [PMID 21198554]; diazinon [PMID 22964155]; diethylstilbestrol [PMID 19371625]; formaldehyde [PMID 23649840]; genistein [PMID 19371625]; kojic acid [PMID 16595896]; methylmercury chloride [PMID 23179753]; rotenone [PMID 29955902]; silicon dioxide [PMID 25895662].
DOK4 is affected by sunitinib [PMID 31533062]; temozolomide [PMID 31758290]; testosterone [PMID 21592394]; valproic acid [PMID 19136453, 21427059, 28001369]; zearalenone [PMID 19371625].